Pyridoxamine kinase (pdxY, PA5516); also called PM kinase

Organism: Pseudomonas aeruginosa PAO1
General function: Involved in pyridoxal kinase activity
Specific function: Phosphorylates B6 vitamers; functions in a salvage pathway. Uses pyridoxamine, but has negligible activity toward pyridoxal and pyridoxine as substrates

Metabolites:
Adenosine triphosphate; ADP; Hydrogen ion; Pyridoxal; Pyridoxal 5'-phosphate; Pyridoxamine; Pyridoxamine 5'-phosphate; Pyridoxine; Pyridoxine 5'-phosphate

Gene Ontology:
Function: catalytic activity; kinase activity; pyridoxal kinase activity; transferase activity; transferase activity, transferring phosphorus-containing groups
Process: metabolic process; pyridoxine biosynthetic process; pyridoxine metabolic process; small molecule metabolic process; vitamin B6 metabolic process; vitamin metabolic process; water-soluble vitamin metabolic process